Compound: 4,5,6,7-Tetrahydroisoxazolo(5,4-c)pyridin-3-ol
KEGG compound C13693
Also called: THIP; Gaboxadol

[Properties]
Formula: C6H8N2O2
Exact mass: 140.0586
Mol weight: 140.1399

[Comment]
Same as: D04282

[Cross-references]
CAS: 64603-91-4
PubChem: 586282
ChEBI: 34373
PDB-CCD: EI7[PDBj]
NIKKAJI: J23.621G
